hsa-miR-6888-3p
Homo sapiens, miRTarBase

Content: experimentally tested microRNA to target interactions; genes are those of the organism named

Weak evidence from HITS-CLIP, PMID 19536157 (25):
KSR2 SZT2 RASSF2 MSH3 TTLL12 DTX1 RAB11FIP4 RPF2 TOR1A TMEM132E-DT NPVF ENTHD1 ADAMTS17 SYDE2 UBE2W TERF1 PGM2L1 GMPS DSTYK LINC03040 SUSD1 ABCF2 TRAT1 GARIN1A MACC1

Weak evidence from HITS-CLIP, PMID 23313552 (14):
- CLPB (ClpB family mitochondrial disaggregase)
- EPHX2 (epoxide hydrolase 2)
- MCM10 (minichromosome maintenance 10 replication initiation factor)
- NAA30 (N-alpha-acetyltransferase 30, NatC catalytic subunit)
- NXN (nucleoredoxin)
- OR7D2 (olfactory receptor family 7 subfamily D member 2)
- PLA2G2C (phospholipase A2 group IIC)
- SFMBT2 (Scm like with four mbt domains 2)
- SGSM2 (small G protein signaling modulator 2)
- TGFBR1 (transforming growth factor beta receptor 1)
- TIMM29 (translocase of inner mitochondrial membrane 29)
- TMEM184C (transmembrane protein 184C)
- TNFRSF13C (TNF receptor superfamily member 13C)
- TUFT1 (tuftelin 1)

Weak evidence from HITS-CLIP, PMID 23706177 (2):
- KCNE4 (potassium voltage-gated channel subfamily E regulatory subunit 4)
- PARD6B (par-6 family cell polarity regulator beta)

Weak evidence from HITS-CLIP, PMID 23824327 (51):
- STAT5A (signal transducer and activator of transcription 5A)
- EXOC7 (exocyst complex component 7)
- CFHR5 (complement factor H related 5)
- CDC14B (cell division cycle 14B)
- PITPNM3 (PITPNM family member 3)
- GABRA1 (gamma-aminobutyric acid type A receptor subunit alpha1)
- LMX1A (LIM homeobox transcription factor 1 alpha)
- FAXC (failed axon connections homolog, metaxin like GST domain containing)
- HSPE1-MOB4 (HSPE1-MOB4 readthrough)
- POU2F2 (POU class 2 homeobox 2)
- IPO9 (importin 9)
- KLF2 (KLF transcription factor 2)
- NRIP2 (nuclear receptor interacting protein 2)
- PDE3A (phosphodiesterase 3A)
- FAM110A (family with sequence similarity 110 member A)
- CD82 (CD82 molecule)
- LINS1 (lines homolog 1)
- GPR107 (G protein-coupled receptor 107)
- FREM2 (FRAS1 related extracellular matrix 2)
- NUDCD3 (NudC domain containing 3)
- NHERF2 (NHERF family PDZ scaffold protein 2)
- PUS3 (pseudouridine synthase 3)
- CTCFL (CCCTC-binding factor like)
- LRIG1 (leucine rich repeats and immunoglobulin like domains 1)
- GLIPR1L2 (GLIPR1 like 2)
- ACOT9 (acyl-CoA thioesterase 9)
- TIPE2 (TNF alpha induced protein 8 like 2)
- CALHM5 (calcium homeostasis modulator family member 5)
- LSAMP (limbic system associated membrane protein)
- MOB4 (MOB family member 4, phocein)
- PRCP (prolylcarboxypeptidase)
- ZDHHC20 (zDHHC palmitoyltransferase 20)
- PHF21B (PHD finger protein 21B)
- SYTL4 (synaptotagmin like 4)
- NPAP1 (nuclear pore associated protein 1)
- TACO1 (translational activator of cytochrome c oxidase I)
- TOMM22 (translocase of outer mitochondrial membrane 22)
- EMCN (endomucin)
- NAV2 (neuron navigator 2)
- PLEKHA6 (pleckstrin homology domain containing A6)
- B3GALT5 (beta-1,3-galactosyltransferase 5)
- SPC24 (SPC24 component of NDC80 kinetochore complex)
- MCM8 (minichromosome maintenance 8 homologous recombination repair factor)
- ARSL (arylsulfatase L)
- CACNG8 (calcium voltage-gated channel auxiliary subunit gamma 8)
- PIWIL2 (piwi like RNA-mediated gene silencing 2)
- GINM1 (glycosylated integral membrane protein 1)
- PLCXD3 (phosphatidylinositol specific phospholipase C X domain containing 3)
- MFSD6 (major facilitator superfamily domain containing 6)
- MC2R (melanocortin 2 receptor)
- BSND (barttin CLCNK type accessory subunit beta)

Weak evidence from HITS-CLIP, PMID 24906430 (5):
- ABCF3 (ATP binding cassette subfamily F member 3)
- ACSM2A (acyl-CoA synthetase medium chain family member 2A)
- ANGPT4 (angiopoietin 4)
- CD300E (CD300e molecule)
- SPRYD4 (SPRY domain containing 4)

Weak evidence from HITS-CLIP, PMID 27418678 (5):
- ARSD (arylsulfatase D)
- MON1B (MON1 vesicular trafficking associated B)
- TIPRL (TOR signaling pathway regulator)
- OSTF1 (osteoclast stimulating factor 1)
- TMEM120B (transmembrane protein 120B)

Weak evidence from PAR-CLIP, PMID 20371350 (3):
- KATNAL1 (katanin catalytic subunit A1 like 1)
- LZIC (leucine zipper and CTNNBIP1 domain containing)
- SLC29A1 (solute carrier family 29 member 1 (Augustine blood group))

Weak evidence from PAR-CLIP, PMID 21572407 (15):
EMC1, SACK1F, GUF1, NAXD, PARP2, CRLF3, EIF3H, CNBP, GAPVD1, MRPS10, POLR3K, AKR7A2, IFNAR2, BDP1, CXCL10

Weak evidence from PAR-CLIP, PMID 22012620 (5):
TRAF3IP2, OLR1, ARL8B, KLF12, ERI1

Weak evidence from PAR-CLIP, PMID 22100165 (2):
- LOX (lysyl oxidase)
- RPP14 (ribonuclease P/MRP subunit p14)

Weak evidence from PAR-CLIP, PMID 22291592 (2):
- CYP1A1 (cytochrome P450 family 1 subfamily A member 1)
- PADI3 (peptidyl arginine deiminase 3)

Weak evidence from PAR-CLIP, PMID 23446348 (4):
ICMT, TEP1, UGDH, ZNF622

Weak evidence from PAR-CLIP, PMID 23592263 (1):
SLC38A1

Weak evidence from PAR-CLIP, PMID 24398324 (1):
ACVR1B

Weak evidence from PAR-CLIP, PMID 26701625 (4):
- TMEM33 (transmembrane protein 33)
- ESS2 (ess-2 spliceosome associated protein)
- RPS6KA4 (ribosomal protein S6 kinase A4)
- FOSL1 (FOS like 1, AP-1 transcription factor subunit)

Weak evidence from PAR-CLIP, PMID 27292025 (14):
ACER2 BCAS4 C6orf141 CAMLG FOXK2 GEMIN6 IL17RB KLF10 MARCHF6 MRPL57 PDF PXMP4 TERF2 ZNF555
